Organism: Homo sapiens

Regulation collected from pathway and interaction resources:
- AR (Androgen receptor) regulates transcription of [this gene product] [HTRIdb; PMID 20610535]
- Binding partners, no direction known: EFHC1 [HINT, HuRI, IntAct; PMID 25910212, 32296183]; FXR2 [HPRD, SPIKE; PMID 16189514, 16713569]

Intercellular roles and location: intracellular

Target: KCTD4
Identifier: Q8WVF5
Protein name: BTB/POZ domain-containing protein KCTD4